# UDP-glucose:D-glucose-6-phosphate 1-alpha-D-glucosyltransferase
KEGG reaction R06043

## Equation
UDP-D-glucose + D-Glucose 6-phosphate <=> UDP + Trehalose 6-phosphate

## Compounds
  D-Glucose 6-phosphate (C00092, C6H13O9P)

## Enzymes
  alpha,alpha-trehalose-phosphate synthase (UDP-forming) (EC 2.4.1.15)

## Comment
  Same as: R00836
